Energy profiles (ΔG in kcal/mol) for the [4 + 2] cycloaddition reactions involving diene 19a and phenyl-substituted-SF5-alkyne 20c (black and blue pathways) or ethyl-substituted-SF5-alkyne 20v (red pathway)
Straightforward
Access to Pentafluorosulfanylated
Phenols and Aminophenols via [4 + 2] Diels–Alder Cycloaddition
Reaction. Mariam Abd El Sater, et al. ACS Org Inorg Au. 2025 Jun 15;5(4). PMC12332788, F2

Energy profiles (ΔG in kcal/mol) for the [4 + 2] cycloaddition reactions involving diene 19a and phenyl-substituted-SF5-alkyne 20c (black and blue pathways) or ethyl-substituted-SF5-alkyne 20v (red pathway). All data have been computed at the SMD­(chlorobenzene)/def2-TZVP//PBE0-D3­(BJ)/def2-SVP level of theory. Final products are shown to estimate the thermodynamics of the process
